autoinducer AI-2 biosynthesis II (Vibrio)

Organisms with evidence: Aliivibrio fischeri, Vibrio cholerae, Vibrio harveyi
Source: MetaCyc
The source copy stores no step order; order and directions below are inferred from shared metabolites.

Reaction steps:
1. S-adenosyl-L-homocysteine + H2O => S-ribosyl-L-homocysteine + adenine (EC 3.2.2.9; ADENOSYLHOMOCYSTEINE-NUCLEOSIDASE-RXN)
   enzyme: S-adenosylhomocysteine nucleosidase [Escherichia coli], encoded by mtn (b0159); inhibited by 5'-ethylthioadenosine (competitive), 5'-(methylsulfanyl)formycin, 5'-chloroformycin, S-formycinylhomocysteine, 5'-(methylsulfanyl)tubercidin, 5'-n-propylthioadenosine (competitive), formycin A, S-tubercidinylhomocysteine; located in cytosol
   enzyme: S-adenosylhomocysteine nucleosidase [Klebsiella pneumoniae], encoded by mtnN (Q9R4A1)
   enzyme: adenosylhomocysteine nucleosidase [Helicobacter pylori], encoded by mqnB (HP_0089)
   enzyme: S-adenosylhomocysteine nucleosidase [Vibrio cholerae], encoded by mtnN (VC_2379)
   enzyme: S-adenosylhomocysteine nucleosidase [Bacillus subtilis], encoded by mtnN (BSU27270)
   enzyme: S-adenosylhomocysteine nucleosidase [Escherichia coli ATCC 25922], encoded by mtnN (C3TPS2)
2. S-ribosyl-L-homocysteine => L-homocysteine + autoinducer 2 (EC 4.4.1.21; RIBOSYLHOMOCYSTEINASE-RXN)
   enzyme: S-ribosylhomocysteine lyase [Bacillus subtilis], encoded by luxS (BSU30670); cofactors: Fe2+
   enzyme: S-ribosylhomocysteine lyase [Porphyromonas gingivalis], encoded by luxS (PG_0498); cofactors: Fe2+
   enzyme: S-ribosylhomocysteine lyase [Escherichia coli], encoded by luxS (b2687); located in cytosol
   enzyme: S-ribosylhomocysteine lyase [Vibrio harveyi], encoded by luxS (B0LUE4); cofactors: Fe2+
   enzyme: S-ribosylhomocysteine lyase [Helicobacter pylori], encoded by luxS (HP_0105)
3. autoinducer 2 => (2S,4S)-2-methyl-2,4-dihydroxydihydrofuran-3-one (RXN-10016; spontaneous)
4. (2S,4S)-2-methyl-2,4-dihydroxydihydrofuran-3-one + H2O => (2S,4S)-2-methyl-2,3,3,4-tetrahydroxytetrahydrofuran (RXN-10018; spontaneous)
5. (2S,4S)-2-methyl-2,3,3,4-tetrahydroxytetrahydrofuran + tetrahydroxoborate => (2S,4S)-2-methyl-2,3,3,4-tetrahydroxytetrahydrofuran-borate + 2 H2O (RXN-10019; spontaneous)
6. S-adenosyl-L-methionine + a demethylated methyl donor => S-adenosyl-L-homocysteine + a methylated methyl donor + H+ (EC 2.1.1.-; RXN-7605)
   no enzyme is linked to this step in the database

Genes (4): mtn, mtnN, mqnB, luxS

Identifier: PWY-6154
Pathway class: Autoinducer Biosynthesis
Expected taxonomic range: Vibrionales
References: PMID 7984107, 11823863, 7236614, 8905097, 11544353, 15350213, 16451172, 18803868, 9990077

Summary:
General Background

Cell-cell communication in bacteria is accomplished through the exchange of extracellular signalling molecules called autoinducers. This process, termed quorum sensing, allows bacterial populations to coordinate gene expression as a function of cell density. Many processes benefit from community cooperation, including bioluminescence, virulence factor expression, antibiotic production and biofilm development.

Autoinducer systems depend on two main components - the autoinducer and its receptor, which also functions as an autoinducer-dependent transcriptional regulator that binds DNA immediately upstream of the genes that are controlled.

Autoinducer systems have been implicated in regulation of various systems. For example, luxI/luxR of Aliivibrio fischeri regulate bioluminescence, luxM/luxN of Vibrio harveyi regulate bioluminescence and polyhydroxybutyrate biosynthesis, lasI/lasR of Pseudomonas aeruginosa regulates virulence factors, rhlI/rhlR of Pseudomonas aeruginosa regulates rhamnolipid synthesis as well as virulence factors, and traI/TraR of Agrobacterium tumefaciens regulates plasmid conjugal transfer [PMID 8905097].

Several types of autoinducers are known. Gram-negative bacteria typically use acyl-homoserine lactones, known as type AI-1, as their autoinducers. The first autoinducer to be discovered was VAI-1, an AI-1 type compound from Aliivibrio fischeri [PMID 7236614]. Many variants of AI-1 type inducers exist, differing from each other in the composition of the acyl moiety. In some cases, one organism may produce multiple types of acyl homoserine lactone type autoinducers, each produced by a dedicated synthase. A few examples are HAI-1 from Vibrio harveyi, AAI-1 from Agrobacterium tumefaciens, PAI-1 and PAI-1-2 from Pseudomonas aeruginosa and VAI-1 and VAI-1-2 from Aliivibrio fischeri [PMID 8905097].

Another very common family of autoinducers include compounds produced from autoinducer 2, which was first described from the marine bacterium Vibrio harveyi, in which it is used to control luciferase expression [PMID 7984107, 9990077]. AI-2 type compounds are produced by a remarkably wide variety of Gram-negative and Gram-positive bacteria, leading to the proposal that AI-2 is a 'universal' signal that functions in interspecies cell-to-cell communication [PMID 11544353, 18803868].

About This Pathway

The precursor of AI-2, autoinducer 2, is synthesized by the enzyme S-ribosylhomocysteine lyase, in a reaction that is also a step in the S-adenosyl-L-methionine cycle I pathway (SAM cycle). The enzyme converts S-ribosyl-L-homocysteine to L-homocysteine in a reaction that also produces autoinducer 2. Within the SAM cycle, the main product of the enzyme is the former compound. However, in organisms that produce an AI-2 autoinducer, autoinducer 2 is of major importance as it appears to be the last enzyme-generated precursor for AI-2, and is converted to the functional autoinducer in a series of chemical modifications without the help of any known enzyme.

The exact nature of the chemical transformations depends on the species. In Vibrionales the spontaneous transformations include cyclyzation to (2S,4S)-2-methyl-2,4-dihydroxydihydrofuran-3-one, hydration to (2S,4S)-2-methyl-2,3,3,4-tetrahydroxytetrahydrofuran, and finally, in the presence of free borate ions, complexation with the later to form the active autoinducer, (2S,4S)-2-methyl-2,3,3,4-tetrahydroxytetrahydrofuran-borate [PMID 11823863, 18803868]. This particular form of the autoinducer appears to be unique to Vibrionales, which detect it using dedicated AI-2 receptors encoded by the luxP and luxQ genes [PMID 7984107, 16451172].

Other bacteria that produce AI-2 utilize a different form of the autoinducer. In those organisms autoinducer 2 appears to form a different stereoisomer, namely (2R,4S)-2-methyl-2,4-dihydroxydihydrofuran-3-one, which does not complex borate [PMID 15350213] (see autoinducer AI-2 biosynthesis I). The mechanism that controls which stereoisomer is formed is still not understood.
